Curated chemical-gene interactions, Comparative Toxicogenomics Database
Organism: Mus musculus

The compound results in increased expression of mRNA:
- Cidec, Lpl (PMID 39240656)

Interactions in context:
- the compound binds to and results in increased activity of NR1I2 protein (PMID 21115097, 33049310)
- the compound binds to and results in increased activity of PPARG protein (PMID 33049310)

Effects on cell and tissue processes:
- the compound results in increased lipid droplet formation, in 3T3-L1 Cells (PMID 39240656)
- the compound results in increased positive regulation of fat cell differentiation, in 3T3-L1 Cells (PMID 39240656)

Compound: metolachlor (MeSH C051786)
